# perfluorododecanoic acid
Type: chemical
Organism: Homo sapiens
Identifier: CHEBI:90633

Targets:
1. perfluorododecanoic acid (chemical) up-regulates the activity of PPARD by chemical activation. PMID 31332417